Pathway figure: Synthesis pathway of L-lysine in Escherichia coli
Paper: Optimizing Escherichia coli strains and fermentation processes for enhanced L-lysine production: a review. Zijuan Wu, et al. Front Microbiol. 2024;15(NA). PMC11486702, F1

Caption: Synthesis pathway of L-lysine in Escherichia coli. There are six enzymes related to L-lysine biosynthesis in E. coli: ASADH (aspartic semialdehyde dehydrogenase, encoded by asd), AK (aspartic kinase, encoded by lysC), DHDPR (dihydropyridine dicarboxylic acid reductase, encoded by dapB), DHDPS (dihydropyridine dicarboxylic acid synthase, encoded by dapA), DAPDC (diaminopimelate decarboxylase, encoded by lysA) and DAPDH (diaminopimelate dehydrogenase, encoded by ddh)
